Phase 0 - rapid depolarisation

Organism: Homo sapiens
Source: Reactome R-HSA-5576892; GO: cardiac conduction (GO:0061337)

Phase 0 is the rapid depolarisation phase in which electrical stimulation of a cell initiates events involving the influx and efflux of ions resulting in the production of a cell's action potential. The cell's excitation opens the closed, fast Na+ channel proteins, causing a large influx of Na+ creating a Na+ current (INa+). This causes depolarisation of the cell then voltage-dependent L-type calcium channels (LTCCs) transport Ca2+ into excitable cells. The slope of phase 0 represents the maximum rate of potential change and differs in contractile and pacemaker cells. The potential in this phase changes from around -90mV to around +50mV (Park & Fishman 2011, Grant 2009).
Evidence (PubMed): 21357845, 19808464

Part of: Cardiac conduction

Steps (the source gives no order):

Step 1. SCNAs:SNCBs transport Na+ from extracellular region to cytosol
Equation: Na+ [extracellular region] => Na+ [cytosol]
Catalyst: SCNAs:SCNBs [plasma membrane], voltage-gated sodium channel activity
Activators (+): RANGRF [cytosol] | FGF11-14 [cytosol]
Inhibited by: Class I antiarrhythmics:SCNAs:SCNBs [plasma membrane] | CaMKII-Ca2+/Calmodulin [plasma membrane]
Sodium channel proteins, subunit alpha (SCNAs) mediate the voltage-dependent sodium ion permeability of excitable membranes. Assuming opened or closed conformations in response to the voltage difference across the membrane, the protein forms a sodium-selective channel through which Na+ ions may pass in accordance with their electrochemical gradient. SCNA channels consist of an ion-conducting, pore-forming alpha-subunit regulated by one or more associated auxiliary subunits SCN1B, 2B, 3B and 4B. SCN1B and 3B are non-covalently associated with SCNA, while SCN2B is covalently linked by disulfide bonds.
SCNAs interact with cytosolic proteins that regulate channel trafficking and/or modulate the biophysical properties of the channels. Fibroblast growth factors (FGFs) are potent regulators of voltage-gated Na+ channels in adult ventricular myocytes and suggest that loss-of-function mutations in FGFs may underlie a similar set of cardiac arrhythmias and cardiomyopathies that result from SCN5A (aka Nav1.5) loss-of-function mutations. Ran guanine nucleotide release factor (RANGRF aka MOG1) is a critical regulator of sodium channel function in the heart and is thought to regulate the cell surface localization of SCN5A (Marfatia et al. 2001, Wu et al. 2008). Calcium/calmodulin-dependent protein kinase type II subunit delta (CAMK2D), as part of a heteromeric complex with CAMK2A, CAMK2B and CAMK2G can be activated by calmodulin/Ca2+ (CALM:4xCa2+) to then phosphorylate SNC5A at multiple sites, inactivating it (Ashpole et al. 2012).
Where:
  SCNAs:SCNBs = complex of SCNAs, SCNBs
  SCNAs = any of SCN5A, SCN1A, SCN2A, SCN3A, SCN4A, SCN7A, SCN8A, SCN9A, SCN10A, SCN11A
  SCNBs = any of SCN1B, SCN2B, SCN4B, SCN3B
  Class I antiarrhythmics:SCNAs:SCNBs = complex of SCNAs:SCNBs, Class I antiarrhythmics
  Class I antiarrhythmics = any of Class Ia antiarrhythmics, Class Ib antiarrhythmics, Class Ic antiarrhythmics
  Class Ia antiarrhythmics = any of disopyramide, procainamide, quinidine
  disopyramide = disopyramide [Guide to Pharmacology:7167]
  procainamide = procainamide [Guide to Pharmacology:4811]
  quinidine = quinidine [Guide to Pharmacology:2342]
  Class Ib antiarrhythmics = any of lidocaine, mexiletine, phenytoin, tocainide
  lidocaine = lidocaine [Guide to Pharmacology:2623]
  mexiletine = mexiletine [Guide to Pharmacology:2629]
  phenytoin = phenytoin [Guide to Pharmacology:2624]
  tocainide = tocainide [Guide to Pharmacology:7309]
  Class Ic antiarrhythmics = any of flecainide, propafenone
  flecainide = flecainide [Guide to Pharmacology:2560]
  propafenone = propafenone [Guide to Pharmacology:2561]
  CaMKII-Ca2+/Calmodulin = complex of CALM1:4xCa2+, CAMK2 heteromer
  CALM1:4xCa2+ = complex of 4 Ca2+, CALM1
  CAMK2 heteromer = complex of 8 p-CAMK2A, p-CAMK2B, 4 p-CAMK2D, p-CAMK2G
  p-CAMK2A, p-CAMK2B = any of p-T286-CAMK2A, p-T287-CAMK2B
  p-T286-CAMK2A: with O-phospho-L-threonine at 286
  p-T287-CAMK2B: with O-phospho-L-threonine at 287
  p-CAMK2D, p-CAMK2G = any of p-T287-CAMK2G, p-T287-CAMK2D
  p-T287-CAMK2G: with O-phospho-L-threonine at 287
  p-T287-CAMK2D: with O-phospho-L-threonine at 287
  FGF11-14 = any of FGF11, FGF12, FGF13, FGF14
Evidence (PubMed): 19406745, 1309946, 22514276, 18184654, 21566136, 21817159, 23804213, 14500339, 11290418

Step 2. LTCC multimer transports Ca2+ from extracellular region to cytosol
Equation: Ca2+ [extracellular region] => Ca2+ [cytosol]
Catalyst: LTCC multimer [plasma membrane], voltage-gated calcium channel activity
Inhibited by: Class IV antihypertensives:LTCC multimer [plasma membrane]
Voltage-dependent L-type calcium channels (LTCCs) transport Ca2+ into excitable cells. Isoforms CACNA1C, D, F and S form long-lasting (L-type) inward Ca2+ currents (ICaL) and play an important role in excitation-contraction coupling in the heart. LTCCs are multisubunit complexes consisting of alpha-1, alpha-2/delta, beta and gamma subunits in a 1:1:1:1 ratio (Brust et al. 1993). The alpha-2 and delta subunits in these complexes are chains of differing length cleaved from the same gene product (CACNA2D), linked by a disulfide bond (Calderon-Rivera et al. 2012). Pore-forming alpha1 subunits are supported by the auxiliary alpha-2, delta and beta subunits which aid the membrane trafficking of the alpha1 subunit and modulate the kinetic properties of the channel (Klugbauer et al. 2003, Yang et al. 2011). The binding of various gamma subunits to alpha1 subunits may differentially modulate alpha1 subunit function in the heart (Yang et al. 2011). In heart pacemaker cells, phase 0 of the action potential depends upon LTCC-mediated Ca2+ current rather than the fast Na+ current. In cardiac pacemaker cells, phase 1 is due to the closure of LTCCs (and rapid efflux of K+). Specific subunits can form the LTCC in the heart are CACNA1C (pore-forming alpha subunit), CACNA2D2 (alpha-2:delta-2 subunit), CACNB1 and CANCNB2 (either of these beta subunits) and CACNG4, 6, 7 and 8 (any of these gamma subunits).
Where:
  LTCC multimer = complex of CACNG4,6,7,8, CACNB1,2, CACNA1C, CACNA2D2a:CACNA2D2d
  CACNG4,6,7,8 = any of CACNG4, CACNG6, CACNG7, CACNG8
  CACNB1,2 = any of CACNB1, CACNB2
  CACNA2D2a:CACNA2D2d = complex of CACNA2D2(1002-1150), CACNA2D2(19-1001)
  Class IV antihypertensives:LTCC multimer = complex of Class IV antihypertensives, LTCC multimer
  Class IV antihypertensives = any of amlodipine, cilnidipine, clevidipine, diltiazem, felodipine, isradipine, nicardipine, nifedipine, nimodipine, nisoldipine, nitrendipine, verapamil, aranidipine, azelnidipine, barnidipine, benidipine, dexniguldipine, efonidipine, lacidipine, lercanidipine, levamlodipine, manidipine, nilvadipine
  amlodipine = amlodipine [Guide to Pharmacology:6981]
  cilnidipine = cilnidipine [Guide to Pharmacology:7767]
  clevidipine = clevidipine [Guide to Pharmacology:7468]
  diltiazem = diltiazem [Guide to Pharmacology:2298]
  felodipine = felodipine [Guide to Pharmacology:4190]
  isradipine = isradipine [Guide to Pharmacology:4488]
  nicardipine = nicardipine [Guide to Pharmacology:2559]
  nifedipine = nifedipine [Guide to Pharmacology:2514]
  nimodipine = nimodipine [Guide to Pharmacology:2523]
  nisoldipine = nisoldipine [Guide to Pharmacology:2524]
  nitrendipine = nitrendipine [Guide to Pharmacology:2334]
  verapamil = verapamil [Guide to Pharmacology:2406]
  aranidipine = aranidipine [Guide to Pharmacology:11744]
  azelnidipine = azelnidipine [PubChem Compound:65948]
  barnidipine = barnidipine [PubChem Compound:443869]
  benidipine = benidipine [Guide to Pharmacology:10159]
  dexniguldipine = dexniguldipine [Guide to Pharmacology:463]
  efonidipine = (-)-(R)-efonidipine [Guide to Pharmacology:2519]
  lacidipine = lacidipine [Guide to Pharmacology:11740]
  lercanidipine = lercanidipine [PubChem Compound:65866]
  levamlodipine = levamlodipine [PubChem Compound:9822750]
  manidipine = manidipine [Guide to Pharmacology:11739]
  nilvadipine = nilvadipine [Guide to Pharmacology:10160]
Evidence (PubMed): 22054663, 21127204, 8107964, 15000524

Members (32): CACNA1C, CACNA2D2, CACNB1, CACNB2, CACNG4, CACNG6, CACNG7, CACNG8, CALM1, CAMK2A, CAMK2B, CAMK2D, CAMK2G, FGF11, FGF12, FGF13, FGF14, RANGRF, SCN10A, SCN11A, SCN1A, SCN1B, SCN2A, SCN2B, SCN3A, SCN3B, SCN4A, SCN4B, SCN5A, SCN7A, SCN8A, SCN9A